Relations of Homo sapiens CDIPT in PathBank, through Pathway Commons
These relations were computed from reaction records, so a cited paper may support only one of the underlying steps.

CDIPT catalyses a step that precedes the step catalysed by PI4KA [PMID 8110188, 9148941, 9407135, 10101268, 12324459]; PIP5K1A [PMID 2425833, 9660759, 10358929].